# Neomycin, polymyxin B sulfate and hydrocortisone
KEGG drug D11855
Also called: Casporyn hc (TN); Cortisporin (TN)

[Properties]
- Component: Neomycin sulfate, Polymyxin B sulfate, (Hydrocortisone | Hydrocortisone acetate)

[Efficacy]
- Anti-infective

[Products]
- NEOMYCIN AND POLYMYXIN B SULFATES AND HYDROCORTISONE (A-S Medication Solutions), NEOMYCIN AND POLYMYXIN B SULFATES AND HYDROCORTISONE (A-S Medication Solutions), NEOMYCIN AND POLYMYXIN B SULFATES AND HYDROCORTISONE (A-S Medication Solutions), NEOMYCIN AND POLYMYXIN B SULFATES AND HYDROCORTISONE (Amneal Pharmaceuticals NY LLC), NEOMYCIN AND POLYMYXIN B SULFATES AND HYDROCORTISONE (Amneal Pharmaceuticals NY LLC), NEOMYCIN AND POLYMYXIN B SULFATES AND HYDROCORTISONE (Asclemed USA), NEOMYCIN AND POLYMYXIN B SULFATES AND HYDROCORTISONE (Bausch & Lomb Incoporated), NEOMYCIN AND POLYMYXIN B SULFATES AND HYDROCORTISONE (Bausch & Lomb Incorporated), NEOMYCIN AND POLYMYXIN B SULFATES AND HYDROCORTISONE (Bryant Ranch Prepack), NEOMYCIN AND POLYMYXIN B SULFATES AND HYDROCORTISONE (NuCare Pharmaceuticals), NEOMYCIN AND POLYMYXIN B SULFATES AND HYDROCORTISONE (NuCare Pharmaceuticals), NEOMYCIN AND POLYMYXIN B SULFATES AND HYDROCORTISONE (NuCare Pharmaceuticals), NEOMYCIN AND POLYMYXIN B SULFATES AND HYDROCORTISONE (Preferred Pharmaceuticals), NEOMYCIN AND POLYMYXIN B SULFATES AND HYDROCORTISONE (Preferred Pharmaceuticals), NEOMYCIN AND POLYMYXIN B SULFATES AND HYDROCORTISONE (Proficient Rx LP), NEOMYCIN AND POLYMYXIN B SULFATES AND HYDROCORTISONE (Proficient Rx LP), NEOMYCIN AND POLYMYXIN B SULFATES AND HYDROCORTISONE (Proficient Rx LP), NEOMYCIN AND POLYMYXIN B SULFATES AND HYDROCORTISONE (Proficient Rx LP), NEOMYCIN AND POLYMYXIN B SULFATES AND HYDROCORTISONE (REMEDYREPACK), NEOMYCIN AND POLYMYXIN B SULFATES AND HYDROCORTISONE (Sandoz), NEOMYCIN AND POLYMYXIN B SULFATES AND HYDROCORTISONE (Sandoz), NEOMYCIN AND POLYMYXIN B SULFATES AND HYDROCORTISONE (Sandoz), NEOMYCIN AND POLYMYXIN B SULFATES AND HYDROCORTISONE OTIC SUSPENSION (A-S Medication Solutions), NEOMYCIN AND POLYMYXIN B SULFATES AND HYDROCORTISONE OTIC SUSPENSION (Preferred Pharmaceuticals), NEOMYCIN AND POLYMYXIN B SULFATES AND HYDROCORTISONE OTIC SUSPENSION (Rising Pharma Holdings)

[Classification]
- USP drug classification > Ophthalmic Agents > Ophthalmic Agents, Combinations > Hydrocortisone/ Neomycin Sulfate/ Polymyxin B Sulfate
- USP drug classification > Otic Agents > Otic Agents, Combinations > Hydrocortisone/ Neomycin/ Polymyxin B Sulfate

[Comment]
- Product: D11855<US>

[Cross-references]
- PubChem: 433774530
